Relations of Homo sapiens PLD4 in Comparative Toxicogenomics Database, through Pathway Commons

PLD4 is affected by FREE Fe [PMID 20368581]; Iron [PMID 20368581]; Vitamin D metabolite [PMID 20368581]; all-trans-retinoic acid [PMID 33167477]; alpha phellandrene [PMID 25075043]; benzo[a]pyrene [PMID 27901495]; diazinon [PMID 22964155]; disodium selenite [PMID 18175754]; fonofos [PMID 22847954]; paracetamol [PMID 26690555]; parathion [PMID 22847954]; sulforaphane [PMID 26833863]; terbufos [PMID 22847954]; valproic acid [PMID 29154799].